SCD (stearoyl-CoA desaturase (delta-9-desaturase))
Signalling relations curated in SPIKE. Organism: Homo sapiens.

Upstream: TP53 inhibits (-) SCD by transcription regulation. Automated transfer [Riley 2008, PMID 18431400]